7-methyl-5-(1-((3-(trifluoromethyl)phenyl)acetyl)-2,3-dihydro-1H-indol-5-yl)-7H-pyrrolo(2,3-d)pyrimidin-4-amine
Mus musculus, Comparative Toxicogenomics Database, MeSH C576403

Interactions in context:
- 7-methyl-5-(1-((3-(trifluoromethyl)phenyl)acetyl)-2,3-dihydro-1H-indol-5-yl)-7H-pyrrolo(2,3-d)pyrimidin-4-amine inhibits the reaction [Acrolein results in increased expression of ACSL4 protein] (PMID 34813903)
- 7-methyl-5-(1-((3-(trifluoromethyl)phenyl)acetyl)-2,3-dihydro-1H-indol-5-yl)-7H-pyrrolo(2,3-d)pyrimidin-4-amine inhibits the reaction [Acrolein results in increased expression of ATF4 protein] (PMID 34813903)
- 7-methyl-5-(1-((3-(trifluoromethyl)phenyl)acetyl)-2,3-dihydro-1H-indol-5-yl)-7H-pyrrolo(2,3-d)pyrimidin-4-amine inhibits the reaction [perfluorooctanoic acid results in increased expression of ATF4 protein] (PMID 32578922)
- 7-methyl-5-(1-((3-(trifluoromethyl)phenyl)acetyl)-2,3-dihydro-1H-indol-5-yl)-7H-pyrrolo(2,3-d)pyrimidin-4-amine inhibits the reaction [Thapsigargin results in increased expression of ATF4 protein] (PMID 32578922)
- 7-methyl-5-(1-((3-(trifluoromethyl)phenyl)acetyl)-2,3-dihydro-1H-indol-5-yl)-7H-pyrrolo(2,3-d)pyrimidin-4-amine inhibits the reaction [mono-(2-ethylhexyl)phthalate results in increased expression of DDIT3 protein] (PMID 37979351)
- 7-methyl-5-(1-((3-(trifluoromethyl)phenyl)acetyl)-2,3-dihydro-1H-indol-5-yl)-7H-pyrrolo(2,3-d)pyrimidin-4-amine inhibits the reaction [perfluorooctanoic acid results in increased expression of DDIT3 protein] (PMID 32578922)
- 7-methyl-5-(1-((3-(trifluoromethyl)phenyl)acetyl)-2,3-dihydro-1H-indol-5-yl)-7H-pyrrolo(2,3-d)pyrimidin-4-amine inhibits the reaction [Thapsigargin results in increased expression of DDIT3 protein] (PMID 32578922)
- 7-methyl-5-(1-((3-(trifluoromethyl)phenyl)acetyl)-2,3-dihydro-1H-indol-5-yl)-7H-pyrrolo(2,3-d)pyrimidin-4-amine inhibits the reaction [Acrolein results in increased phosphorylation of EIF2AK3 protein] (PMID 34813903)
- 7-methyl-5-(1-((3-(trifluoromethyl)phenyl)acetyl)-2,3-dihydro-1H-indol-5-yl)-7H-pyrrolo(2,3-d)pyrimidin-4-amine inhibits the reaction [Dibutyl Phthalate results in increased phosphorylation of EIF2AK3 protein] (PMID 30910607)
- 7-methyl-5-(1-((3-(trifluoromethyl)phenyl)acetyl)-2,3-dihydro-1H-indol-5-yl)-7H-pyrrolo(2,3-d)pyrimidin-4-amine inhibits the reaction [mono-(2-ethylhexyl)phthalate results in increased phosphorylation of EIF2AK3 protein] (PMID 37979351)
- 7-methyl-5-(1-((3-(trifluoromethyl)phenyl)acetyl)-2,3-dihydro-1H-indol-5-yl)-7H-pyrrolo(2,3-d)pyrimidin-4-amine inhibits the reaction [Acrolein results in increased phosphorylation of EIF2S1 protein] (PMID 34813903)
- 7-methyl-5-(1-((3-(trifluoromethyl)phenyl)acetyl)-2,3-dihydro-1H-indol-5-yl)-7H-pyrrolo(2,3-d)pyrimidin-4-amine inhibits the reaction [mono-(2-ethylhexyl)phthalate results in increased expression of ERO1A protein] (PMID 37979351)
- 7-methyl-5-(1-((3-(trifluoromethyl)phenyl)acetyl)-2,3-dihydro-1H-indol-5-yl)-7H-pyrrolo(2,3-d)pyrimidin-4-amine inhibits the reaction [Acrolein results in decreased expression of GPX4 protein] (PMID 34813903)
- 7-methyl-5-(1-((3-(trifluoromethyl)phenyl)acetyl)-2,3-dihydro-1H-indol-5-yl)-7H-pyrrolo(2,3-d)pyrimidin-4-amine inhibits the reaction [Acrolein results in increased expression of HSPA5 protein] (PMID 34813903)
- 7-methyl-5-(1-((3-(trifluoromethyl)phenyl)acetyl)-2,3-dihydro-1H-indol-5-yl)-7H-pyrrolo(2,3-d)pyrimidin-4-amine inhibits the reaction [mono-(2-ethylhexyl)phthalate results in increased expression of HSPA5 protein] (PMID 37979351)
- 7-methyl-5-(1-((3-(trifluoromethyl)phenyl)acetyl)-2,3-dihydro-1H-indol-5-yl)-7H-pyrrolo(2,3-d)pyrimidin-4-amine inhibits the reaction [Acrolein inhibits the reaction [Glucose results in increased secretion of INS1 protein]] (PMID 34813903)
- 7-methyl-5-(1-((3-(trifluoromethyl)phenyl)acetyl)-2,3-dihydro-1H-indol-5-yl)-7H-pyrrolo(2,3-d)pyrimidin-4-amine inhibits the reaction [Arsenic Trioxide inhibits the reaction [Glucose results in increased secretion of INS1 protein]] (PMID 29111283)
- 7-methyl-5-(1-((3-(trifluoromethyl)phenyl)acetyl)-2,3-dihydro-1H-indol-5-yl)-7H-pyrrolo(2,3-d)pyrimidin-4-amine inhibits the reaction [Dibutyl Phthalate results in increased expression of NFE2L2 protein] (PMID 30910607)
- 7-methyl-5-(1-((3-(trifluoromethyl)phenyl)acetyl)-2,3-dihydro-1H-indol-5-yl)-7H-pyrrolo(2,3-d)pyrimidin-4-amine inhibits the reaction [perfluorooctanoic acid results in increased expression of NQO1 mRNA] (PMID 32578922)
- 7-methyl-5-(1-((3-(trifluoromethyl)phenyl)acetyl)-2,3-dihydro-1H-indol-5-yl)-7H-pyrrolo(2,3-d)pyrimidin-4-amine inhibits the reaction [Thapsigargin results in increased expression of NQO1 mRNA] (PMID 32578922)
- 7-methyl-5-(1-((3-(trifluoromethyl)phenyl)acetyl)-2,3-dihydro-1H-indol-5-yl)-7H-pyrrolo(2,3-d)pyrimidin-4-amine inhibits the reaction [Acrolein results in increased expression of PTGS2 protein] (PMID 34813903)
- 7-methyl-5-(1-((3-(trifluoromethyl)phenyl)acetyl)-2,3-dihydro-1H-indol-5-yl)-7H-pyrrolo(2,3-d)pyrimidin-4-amine inhibits the reaction [Tunicamycin results in increased expression of SESN2 protein] (PMID 32740777)
- 7-methyl-5-(1-((3-(trifluoromethyl)phenyl)acetyl)-2,3-dihydro-1H-indol-5-yl)-7H-pyrrolo(2,3-d)pyrimidin-4-amine inhibits the reaction [perfluorooctanoic acid results in increased expression of SOD1 mRNA] (PMID 32578922)
- 7-methyl-5-(1-((3-(trifluoromethyl)phenyl)acetyl)-2,3-dihydro-1H-indol-5-yl)-7H-pyrrolo(2,3-d)pyrimidin-4-amine inhibits the reaction [Thapsigargin results in increased expression of SOD1 mRNA] (PMID 32578922)
- 7-methyl-5-(1-((3-(trifluoromethyl)phenyl)acetyl)-2,3-dihydro-1H-indol-5-yl)-7H-pyrrolo(2,3-d)pyrimidin-4-amine inhibits the reaction [perfluorooctanoic acid results in increased expression of SOD2 mRNA] (PMID 32578922)
- 7-methyl-5-(1-((3-(trifluoromethyl)phenyl)acetyl)-2,3-dihydro-1H-indol-5-yl)-7H-pyrrolo(2,3-d)pyrimidin-4-amine inhibits the reaction [Thapsigargin results in increased expression of SOD2 mRNA] (PMID 32578922)
- 7-methyl-5-(1-((3-(trifluoromethyl)phenyl)acetyl)-2,3-dihydro-1H-indol-5-yl)-7H-pyrrolo(2,3-d)pyrimidin-4-amine inhibits the reaction [perfluorooctanoic acid results in increased expression of XBP1 mRNA alternative form] (PMID 32578922)

Effects on cell and tissue processes:
- 7-methyl-5-(1-((3-(trifluoromethyl)phenyl)acetyl)-2,3-dihydro-1H-indol-5-yl)-7H-pyrrolo(2,3-d)pyrimidin-4-amine inhibits the reaction [[Acrolein affects arachidonic acid metabolic process] which results in increased abundance of 12-Hydroxy-5,8,10,14-eicosatetraenoic Acid], in Insulin-Secreting Cells, Cell Line (PMID 34813903)
- 7-methyl-5-(1-((3-(trifluoromethyl)phenyl)acetyl)-2,3-dihydro-1H-indol-5-yl)-7H-pyrrolo(2,3-d)pyrimidin-4-amine inhibits the reaction [[Acrolein affects arachidonic acid metabolic process] which results in increased abundance of 5-hydroxy-6,8,11,14-eicosatetraenoic acid], in Insulin-Secreting Cells, Cell Line (PMID 34813903)
- 7-methyl-5-(1-((3-(trifluoromethyl)phenyl)acetyl)-2,3-dihydro-1H-indol-5-yl)-7H-pyrrolo(2,3-d)pyrimidin-4-amine inhibits the reaction [[Acrolein affects glutathione metabolic process] which results in decreased abundance of Glutathione], in Insulin-Secreting Cells, Cell Line (PMID 34813903)
- 7-methyl-5-(1-((3-(trifluoromethyl)phenyl)acetyl)-2,3-dihydro-1H-indol-5-yl)-7H-pyrrolo(2,3-d)pyrimidin-4-amine inhibits the reaction [[Acrolein affects lipid catabolic process] which results in increased abundance of Malondialdehyde], in Insulin-Secreting Cells, Cell Line (PMID 34813903)
- 7-methyl-5-(1-((3-(trifluoromethyl)phenyl)acetyl)-2,3-dihydro-1H-indol-5-yl)-7H-pyrrolo(2,3-d)pyrimidin-4-amine inhibits the reaction [Palmitic Acid results in increased lipid oxidation], in Myocytes, Cardiac, Cells, Cultured (PMID 38906502)
- 7-methyl-5-(1-((3-(trifluoromethyl)phenyl)acetyl)-2,3-dihydro-1H-indol-5-yl)-7H-pyrrolo(2,3-d)pyrimidin-4-amine promotes the reaction [Dibutyl Phthalate results in decreased mitochondrion organization], in Spermatocytes, Cell Line, Transformed, Mitochondria (PMID 30910607)
- 7-methyl-5-(1-((3-(trifluoromethyl)phenyl)acetyl)-2,3-dihydro-1H-indol-5-yl)-7H-pyrrolo(2,3-d)pyrimidin-4-amine inhibits the reaction [[Chalcone analog results in increased positive regulation of oxidoreductase activity] which results in increased NAD(P)H dehydrogenase (quinone) activity], in Hepatocytes, Cell Line, Tumor (PMID 31299238)
- [7-methyl-5-(1-((3-(trifluoromethyl)phenyl)acetyl)-2,3-dihydro-1H-indol-5-yl)-7H-pyrrolo(2,3-d)pyrimidin-4-amine results in increased negative regulation of oxidoreductase activity] which results in decreased NAD(P)H dehydrogenase (quinone) activity, in Hepatocytes, Cell Line, Tumor (PMID 31299238)
- 7-methyl-5-(1-((3-(trifluoromethyl)phenyl)acetyl)-2,3-dihydro-1H-indol-5-yl)-7H-pyrrolo(2,3-d)pyrimidin-4-amine results in increased negative regulation of oxidoreductase activity, in Hepatocytes, Cell Line, Tumor (PMID 31299238)
- 7-methyl-5-(1-((3-(trifluoromethyl)phenyl)acetyl)-2,3-dihydro-1H-indol-5-yl)-7H-pyrrolo(2,3-d)pyrimidin-4-amine inhibits the reaction [Chalcone analog results in increased positive regulation of oxidoreductase activity], in Hepatocytes, Cell Line, Tumor (PMID 31299238)
- 7-methyl-5-(1-((3-(trifluoromethyl)phenyl)acetyl)-2,3-dihydro-1H-indol-5-yl)-7H-pyrrolo(2,3-d)pyrimidin-4-amine inhibits the reaction [mono-(2-ethylhexyl)phthalate results in increased positive regulation of reactive oxygen species biosynthetic process], in Testis, Leydig Cells, Sertoli Cells, Cell Line, Mitochondria (PMID 37979351)
- 7-methyl-5-(1-((3-(trifluoromethyl)phenyl)acetyl)-2,3-dihydro-1H-indol-5-yl)-7H-pyrrolo(2,3-d)pyrimidin-4-amine inhibits the reaction [[Acrolein affects reactive oxygen species metabolic process] which results in increased abundance of Reactive Oxygen Species], in Insulin-Secreting Cells, Cell Line (PMID 34813903)
